One subsystem of iCstr1115FB23 (BioModels MODEL2304270002), a genome-scale metabolic model of Corynebacterium striatum: 6 reactions and 2 genes.

reaction | equation | compartment | EC | gene rule | PMID
3-hydroxycinnamate hydroxylase | 3-hydroxycinnamic acid + H+ + NADH + O2 => 2,3-dihydroxicinnamic acid + H2O + NAD+ | default | 1.14.13.127 | I6I72_RS07430 | -
2,3-dihydroxycinnamate 1,2-dioxygenase | 2,3-dihydroxicinnamic acid + O2 => H+ + 2-hydroxy-6-ketononatrienedioate | default | 1.13.11.16 | - | -
3 4 dihydroxyphenylacetate 2 3 dioxygenase | 3-4-Dihydroxyphenylacetate + O2 => 2-Hydroxy-5-carboxymethylmuconate-Semialdehyde + H+ | default | 1.13.11.15 | - | -
4 carboxy 2 hydroxymuconate 6 semialdehyde dehydrogenase | 2-Hydroxy-5-carboxymethylmuconate-Semialdehyde + H2O + NAD+ => 5-Carboxymethyl-2-hydroxymuconate + 2 H+ + NADH | default | 1.1.1.312, 1.2.1.60 | hpaE | -
5 carboxymethyl 2 hydroxymuconate delta isomerase | 5-Carboxymethyl-2-hydroxymuconate => 5-Carboxy-2-oxohept-3-enedioate | default | 5.3.3.10 | - | -
4-hydroxy-2-oxopentanoate aldolase | 4-Hydroxy-2-oxopentanoate => Acetaldehyde + Pyruvate | default | 4.1.2.n4, 4.1.3.39 | - | -

Genes: I6I72_RS07430, hpaE

Subsystem: Degradation of aromatic compounds